FXR-independent and bile acid-activated cell signaling pathways in regulation of CYP7A1 transcription
Bile acids: regulation of synthesis. John Y. L. Chiang. J Lipid Res. 2009 Oct;50(10):1955-1966. PMC2739756, F4

FXR-independent and bile acid-activated cell signaling pathways in regulation of CYP7A1 transcription. 1) LCA activates PXR, CAR (indirectly), and VDR, which inhibit CYP7A1 transcription by interacting with HNF4α and blocking PGC-1α activation of HNF4α. 2) Bile acids stimulate inflammatory cytokines TNFα and IL-1β in Kupffer cells, which activate the TNF receptor and the MAPK/JNK pathways to inhibit CYP7A1 transcription. 3) TGFβ1 secreted from the HSC cells activates TGFβ1 receptor and the MAPK/Smad pathway. Smad3 interacts with HNF4α and recruitment of HDAC and mSin3A to inhibit CYP7A1 transcription. 4) Bile acids and TGFβ1 induce reactive oxidizing species (ROS) and activate p53, which interacts with HNF4α and inhibits HNF4α transactivation of CYP7A1. 5) Bile acids also activate epidermal growth factor receptor (EGFR) and the Raf-1/MEK/ERK signaling pathway to inhibit CYP7A1. 6) Bile acids enhance the insulin receptor signaling to phosphorylate and activate insulin receptor substrate, PI3K and AKT, which phosphorylates FoxO1 and inhibits CYP7A1. 7) Bile acids also activate protein kinase C, which phosphorylates cJun to inhibit CYP7A1. 8) During liver injury and regeneration, HGF secreted from HSC cells activates the HGF receptor cMet and the MAPK pathways to inhibit CYP7A1. All these signaling pathways may converge to regulate chromatin structure by the epigenetic mechanism.

Text mining of the figure suggests these Homo sapiens genes: TLR4, TGFB1, IL1B, HGF, EGFR, VDR, CYP7A1, DR1
